Relationship between NGF/TrKA signaling pathway and KOA peripheral hyperalgesia
NGF Signaling Exacerbates KOA Peripheral Hyperalgesia via the Increased TRPV1-Labeled Synovial Sensory Innervation in KOA Rats. Zixiu Liu, et al. Pain Res Manag. 2024;2024(NA). PMC10896652, F1

Relationship between NGF/TrKA signaling pathway and KOA peripheral hyperalgesia. Notes. (a) The activation of NGF/TrkA promotes the release of pain-related neuropeptides such as calcitonin gene-related peptide (CGRP) and substance P (SP) and activates TRPV1 on nociceptor terminal; NGF/TrKA complex is transported to DRG via cytokinesis. (b) The NGF/TrKA complex promotes DRG sensitivity and causes increased expression of TRPV1, PGP9.5, and S100, and it may also cause peripheral sensory nerve fiber sprouting

Possible Homo sapiens genes, matched automatically to the figure's text: NGF, PGP, TRPV1
